EC 3.1.3.48: protein-tyrosine-phosphatase (BRENDA) (part 26 of 26)
Reaction: [a protein]-tyrosine phosphate + H2O = [a protein]-tyrosine + phosphate

Protein in Mus musculus C57/BL6J: studied in [Besco 2006]
Substrates and products in Mus musculus C57/BL6J: N-cadherin, VE-cadherin, desmoglein, alpha-catenin, beta-catenin, gamma-catenin, and alpha-actinin are not dephosphorylated by RPTPrho [Besco 2006]; p120ctn + H2O -> 120ctn + phosphate [Besco 2006]; phosphorylated E-cadherin + H2O -> E-cadherin + phosphate [Besco 2006]; phosphotyrosine + H2O -> tyrosine + phosphate [Besco 2006]

Protein in Leishmania donovani: Q0PEE2 [Nascimento 2006]
Substrates and products in Leishmania donovani: p-nitrophenyl phosphate + H2O -> p-nitrophenol + phosphate [Nascimento 2006]
Source tissue in Leishmania donovani: promastigote [Nascimento 2006]
Names used in Leishmania donovani: protein-tyrosine phosphatase [Nascimento 2006]; PTP1 [Nascimento 2006]

Protein in Leishmania infantum: studied in [Nascimento 2006]
Substrates and products in Leishmania infantum: p-nitrophenyl phosphate + H2O -> p-nitrophenol + phosphate [Nascimento 2006]
Source tissue in Leishmania infantum: promastigote [Nascimento 2006]
Names used in Leishmania infantum: protein-tyrosine phosphatase [Nascimento 2006]; PTP1 [Nascimento 2006]

Protein in Streptococcus pyogenes serotype M28 MGAS6180: Q48VV6 (M1SF370 genome) [Kant 2015]
Natural substrates and products in Streptococcus pyogenes serotype M28 MGAS6180: [a protein]-tyrosine phosphate + H2O -> [a protein]-tyrosine + phosphate [Kant 2015]; [epidermal growth factor receptor]-tyrosine phosphate + H2O -> [epidermal growth factor receptor]-tyrosine + phosphate [Kant 2015]
Substrates and products in Streptococcus pyogenes serotype M28 MGAS6180: 4-nitrophenyl phosphate + H2O -> 4-nitrophenol + phosphate [Kant 2015]; enzyme SP-PTP does not dephosphorylate the C-terminal fragment of EGFR with intact catalytic domain in vitro. SP-PTP possesses a tyrosine phosphatase activity that varies based on the type of substrates and reaction conditions. Enzyme SP-PTP also possesses Ser/Thr phosphatase activity dephosphorylating the autophosphorylated SP-STKK, i.e. the kinase domain of kinase SP-STK [Kant 2015]

Protein in Sulfolobus acidocaldarius MW001: Saci_0545 (Q4JB88) (the wild type strain DSM 639 missing 322 bp called MW001) [Reimann 2013]
Natural substrates and products in Sulfolobus acidocaldarius MW001: [protein]-L-tyrosine phosphate + H2O -> [protein]-L-tyrosine + phosphate [Reimann 2013]
Substrates and products in Sulfolobus acidocaldarius MW001: 4-nitrophenyl phosphate + H2O -> 4-nitrophenol + phosphate [Reimann 2013]; TEVGKRI(pY)RLVGDKN + H2O -> TEVGKRIYRLVGDKN + phosphate [Reimann 2013]

Protein in Mus musculus C57BL/6: Ptprj (Q64455) [Schneble 2017]; Ptpn22 (E9QAS3) [Clarke 2017]
Natural substrates and products in Mus musculus C57BL/6: in vivo phagocytosis assay and in vivo microglial migration assay, overview [Schneble 2017]; [a protein]-tyrosine phosphate + H2O -> [a protein]-tyrosine + phosphate [Schneble 2017, Clarke 2017]

Protein in Leishmania major MHOM/IL/81/FEBNI: PRL-1 (Q4QEZ7) [Leitherer 2017]
Natural substrates and products in Leishmania major MHOM/IL/81/FEBNI: [a protein]-tyrosine phosphate + H2O -> [a protein]-tyrosine + phosphate [Leitherer 2017]
Substrates and products in Leishmania major MHOM/IL/81/FEBNI: 4-nitrophenyl phosphate + H2O -> 4-nitrophenol + phosphate [Leitherer 2017]; strict specificity of Spd1837 for phosphotyrosine residues [Leitherer 2017]

Protein in Pseudomonas aeruginosa 1C / Pseudomonas aeruginosa ATCC 15692 / Pseudomonas aeruginosa CIP 104116 / Pseudomonas aeruginosa DSM 22644 / Pseudomonas aeruginosa JCM 14847 / Pseudomonas aeruginosa LMG 12228 / Pseudomonas aeruginosa PRS 101: tpbA (Q9HXC7) [Janczarek 2018]
Natural substrates and products in Pseudomonas aeruginosa 1C / Pseudomonas aeruginosa ATCC 15692 / Pseudomonas aeruginosa CIP 104116 / Pseudomonas aeruginosa DSM 22644 / Pseudomonas aeruginosa JCM 14847 / Pseudomonas aeruginosa LMG 12228 / Pseudomonas aeruginosa PRS 101: [diguanylate cyclase TpbB]-tyrosine phosphate + H2O -> [diguanylate cyclase TpbB]-tyrosine + phosphate (the substrate is involved in motility, biofilm formation) [Janczarek 2018]; [FHA-1]-tyrosine phosphate + H2O -> [FHA-1]-tyrosine + phosphate [Janczarek 2018]; [protein]-tyrosine phosphate + H2O -> [protein]-tyrosine + phosphate [Janczarek 2018]

Protein in Thermococcus kodakarensis ATCC BAA-918 / Thermococcus kodakarensis JCM 12380: Tk-ptp (Q8X270) (i.e. Pyrococcus kodakaraensis) [Yun 2018]
Natural substrates and products in Thermococcus kodakarensis ATCC BAA-918 / Thermococcus kodakarensis JCM 12380: [a protein]-tyrosine phosphate + H2O -> [a protein]-tyrosine + phosphate [Yun 2018]
Substrates and products in Thermococcus kodakarensis ATCC BAA-918 / Thermococcus kodakarensis JCM 12380: 6,8-difluoro-4-methylumbelliferyl phosphate + H2O -> 6,8-difluoro-4-methylumbelliferone + phosphate [Yun 2018]; the enzyme shows dual specificity, protein tyrosine/serine/threonine phosphatase activity [Yun 2018]

Protein in Schizosaccharomyces pombe ATCC 24843: stp1 (P41893) [Hengge 2015]
Natural substrates and products in Schizosaccharomyces pombe ATCC 24843: [a protein]-tyrosine phosphate + H2O -> [a protein]-tyrosine + phosphate [Hengge 2015]
Substrates and products in Schizosaccharomyces pombe ATCC 24843: Stp1 is a low molecular weight cytosolic acid phosphatase or phosphotyrosine protein phosphatase [Hengge 2015]

Protein in Entamoeba histolytica ATCC 30459 / Entamoeba histolytica HM1:IMSS: A0A0A1EI83 [Ramirez-Tapia 2015]
Natural substrates and products in Entamoeba histolytica ATCC 30459 / Entamoeba histolytica HM1:IMSS: [a protein]-tyrosine phosphate + H2O -> [a protein]-tyrosine + phosphate [Ramirez-Tapia 2015]
Substrates and products in Entamoeba histolytica ATCC 30459 / Entamoeba histolytica HM1:IMSS: 3-o-methyl fluorescein phosphate + H2O -> 3-o-methyl fluorescein + phosphate [Ramirez-Tapia 2015]

Protein in Saccharomyces cerevisiae ATCC 204508: SIW14 (P53965) [Wang 2018]
Natural substrates and products in Saccharomyces cerevisiae ATCC 204508: [a protein]-tyrosine phosphate + H2O -> [a protein]-tyrosine + phosphate [Wang 2018]
Substrates and products in Saccharomyces cerevisiae ATCC 204508: the enzyme shows high activity and exquisite specificity for the 5-diphosphate group of inositol diphosphates (5-PP-InsP), substrate-binding pocket structure analysis, overview. Enzyme Siw14 also acts as a 5-PP-InsP phosphatase, EC 3.1.3.56 (inositol-polyphosphate 5-phosphatase) [Wang 2018]

Protein in Tritrichomonas suis: studied in [Gustafson 2005]
Crystal structure in Tritrichomonas suis: determination of three-dimensional structure by nuclear magnetic resonance spectroscopy, S37 and Q67 are located in the active site [Gustafson 2005]

Protein in Leishmania donovani 1S/Cl2D: Q0PEE2 [Nascimento 2006]
Substrates and products in Leishmania donovani 1S/Cl2D: p-nitrophenyl phosphate + H2O -> p-nitrophenol + phosphate [Nascimento 2006]

Protein in Leishmania major Friedlin V9: studied in [Nascimento 2006]
Substrates and products in Leishmania major Friedlin V9: p-nitrophenyl phosphate + H2O -> p-nitrophenol + phosphate [Nascimento 2006]

Protein in Schizosaccharomyces pombe MI200: studied in [Madrid 2007]
Substrates and products in Schizosaccharomyces pombe MI200: phosphorylated mitogen-activated protein kinase Pmk1p + H2O -> mitogen-activated protein kinase Pmk1p + phosphate [Madrid 2007]

Protein in Thermus thermophilus HB27 / ATCC BAA-163 / DSM 7039: TT_C0816 (Q72JF6) [Wang 2009]
Substrates and products in Thermus thermophilus HB27 / ATCC BAA-163 / DSM 7039: 4-nitrophenyl phosphate + H2O -> 4-nitrophenol + phosphate [Wang 2009]

Protein in Trypanosoma cruzi Brener: studied in [Gallo 2011]
Substrates and products in Trypanosoma cruzi Brener: 4-nitrophenyl phosphate + H2O -> 4-nitrophenol + phosphate [Gallo 2011]

Protein in Mus musculus BALB/c: studied in [Iype 2010]

References:
[Gustafson 2005] Gustafson, C.L.; Stauffacher, C.V.; Hallenga, K.; Van Etten, R.L. Solution structure of the low-molecular-weight protein tyrosine phosphatase from Tritrichomonas foetus reveals a flexible phosphate binding loop (2005), Protein Sci., 14, 2515-2525.
[Besco 2006] Besco, J.A.; Hooft van Huijsduijnen, R.; Frostholm, A.; Rotter, A. Intracellular substrates of brain-enriched receptor protein tyrosine phosphatase rho (RPTPrho/PTPRT) (2006), Brain Res., 1116, 50-57.
[Nascimento 2006] Nascimento, M.; Zhang, W.W.; Ghosh, A.; Houston, D.R.; Berghuis, A.M.; Olivier, M.; Matlashewski, G. Identification and characterization of a protein-tyrosine phosphatase in Leishmania: Involvement in virulence (2006), J. Biol. Chem., 281, 36257-36268.
[Madrid 2007] Madrid, M.; Nunez, A.; Soto, T.; Vicente-Soler, J.; Gacto, M.; Cansado, J. Stress-activated protein kinase-mediated down-regulation of the cell integrity pathway mitogen-activated protein kinase Pmk1p by protein phosphatases (2007), Mol. Biol. Cell, 18, 4405-4419.
[Wang 2009] Wang, Y.; Meng, F.; Zhang, Y. Expression, purification and characterization of recombinant protein tyrosine phosphatase from Thermus thermophilus HB27 (2009), Acta Biochim. Biophys. Sin. (Shanghai), 41, 689-698.
[Gallo 2011] Gallo, G.; Ramos, T.C.; Tavares, F.; Rocha, A.A.; Machi, E.; Schenkman, S.; Bahia, D.; Pesquero, J.B.; Wuertele, M. Biochemical characterization of a protein tyrosine phosphatase from Trypanosoma cruzi involved in metacyclogenesis and cell invasion (2011), Biochem. Biophys. Res. Commun., 408, 427-431.
[Iype 2010] Iype, T.; Sankarshanan, M.; Mauldin, I.S.; Mullins, D.W.; Lorenz, U. The protein tyrosine phosphatase SHP-1 modulates the suppressive activity of regulatory T cells (2010), J. Immunol., 185, 6115-6127.
[Reimann 2013] Reimann, J.; Esser, D.; Orell, A.; Amman, F.; Pham, T.K.; Noirel, J.; Lindas A.C.; Bernander, R.; Wright, P.C.; Siebers, B.; Albers, S.V. Archaeal signal transduction: impact of protein phosphatase deletions on cell size, motility, and energy metabolism in Sulfolobus acidocaldarius (2013), Mol. Cell. Proteomics, 12, 3908-3923.
[Hengge 2015] Hengge, A.C. Kinetic isotope effects in the characterization of catalysis by protein tyrosine phosphatases (2015), Biochim. Biophys. Acta, 1854, 1768-1775 .
[Ramirez-Tapia 2015] Ramirez-Tapia, A.L.; Baylon-Pacheco, L.; Espiritu-Gordillo, P.; Rosales-Encina, J.L. Characterization of the protein tyrosine phosphatase PRL from Entamoeba histolytica (2015), Exp. Parasitol., 159, 168-182 .
[Schneble 2017] Schneble, N.; Mueller, J.; Kliche, S.; Bauer, R.; Wetzker, R.; Boehmer, F.D.; Wang, Z.Q.; Mueller, J.P. The protein-tyrosine phosphatase DEP-1 promotes migration and phagocytic activity of microglial cells in part through negative regulation of fyn tyrosine kinase (2017), Glia, 65, 416-428 .
[Leitherer 2017] Leitherer, S.; Clos, J.; Liebler-Tenorio, E.M.; Schleicher, U.; Bogdan, C.; Soulat, D. Characterization of the protein tyrosine phosphatase LmPRL-1 secreted by Leishmania major via the exosome pathway (2017), Infect. Immun., 85, e00084-17 .
[Janczarek 2018] Janczarek, M.; Vinardell, J.M.; Lipa, P.; Karas, M. Hanks-type Serine/threonine protein kinases and phosphatases in bacteria roles in signaling and adaptation to various environments (2018), Int. J. Mol. Sci., 19, 2872-2901 .
[Wang 2018] Wang, H.; Gu, C.; Rolfes, R.J.; Jessen, H.J.; Shears, S.B. Structural and biochemical characterization of Siw14 a protein-tyrosine phosphatase fold that metabolizes inositol pyrophosphates (2018), J. Biol. Chem., 293, 6905-6914 .
[Kant 2015] Kant, S.; Agarwal, S.; Pancholi, P.; Pancholi, V. The Streptococcus pyogenes orphan protein tyrosine phosphatase, SP-PTP, possesses dual specificity and essential virulence regulatory functions (2015), Mol. Microbiol., 97, 515-540 .
[Clarke 2017] Clarke, F.; Jordan, C.K.; Gutierrez-Martinez, E.; Bibby, J.A.; Sanchez-Blanco, C.; Cornish, G.H.; Dai, X.; Rawlings, D.J.; Zamoyska, R.; Guermonprez, P.; Cope, A.P.; Purvis, H.A. Protein tyrosine phosphatase PTPN22 is dispensable for dendritic cell antigen processing and promotion of T-cell activation by dendritic cells (2017), PLoS ONE, 12, e0186625 .
[Yun 2018] Yun, H.Y.; Lee, J.; Kim, H.; Ryu, H.; Shin, H.C.; Oh, B.H.; Ku, B.; Kim, S.J. Structural study reveals the temperature-dependent conformational flexibility of Tk-PTP, a protein tyrosine phosphatase from Thermococcus kodakaraensis KOD1 (2018), PLoS ONE, 13, e0197635 .